Reaction: beta-D-galactose + 3,4-dinitrophenol = 3,4-Dinitrophenyl-beta-D-galactopyranoside + H(+) + H2O
Mass and charge balanced.
Compounds:
- beta-D-galactose (MNXM112; chebi:27667), C6H12O6, charge 0, SMILES OC[C@H]1O[C@@H](O)[C@H](O)[C@@H](O)[C@H]1O
- 3,4-dinitrophenol (MNXM36070; chebi:39358), C6H4N2O5, charge 0, SMILES O=[N+]([O-])C1=CC=C(O)C=C1[N+](=O)[O-]
- 3,4-Dinitrophenyl-beta-D-galactopyranoside (MNXM166088; sabiorkM:24757), C12H13N2O10, charge -1, SMILES O=[N+]([O-])C1=C([N+](=O)[O-])C=C(O[C@@H]2[C@@H](O)[C@@H](O)[C@@H](CO)O[C@H]2[O-])C=C1
- H(+) (MNXM1; mnx:PROTON), H, charge 1, SMILES [H+]
- H2O (WATER; mnx:WATER), H2O, charge 0, SMILES [H]O[H]

The same reaction in each source database:
- SABIO-RK: H2O + 3,4-Dinitrophenyl-beta-D-galactopyranoside = beta-D-Galactose + 3,4-Dinitrophenol

Names: beta-galactosidase
EC numbers: 3.2.1.23 (beta-galactosidase)
Source identifiers: SABIO-RK 9872
MetaNetX MNXR134076
